Mitotic Spindle Checkpoint

Organism: Homo sapiens
Source: Reactome R-HSA-69618; GO: mitotic spindle assembly checkpoint signaling (GO:0007094)

The mitotic checkpoint or spindle assembly checkpoint is an evolutionarily conserved mechanism that ensures that cells with misaligned chromosomes do not exit mitosis and divide to form aneuploid cells. As chromosome attachment to the spindle microtubules is a stochastic process, not all chromosomes achieve alignment at the spindle equator at the same time. It is therefore essential that even a single unaligned chromosome can prevent the onset of anaphase. The ability of the checkpoint to monitor the status of chromosome alignment is achieved by assigning checkpoint proteins to the kinetochore, a macromolecular complex that resides at centromeres of chromosomes that establishes connections with spindle microtubules.
The checkpoint proteins monitor, in an unknown way, the mechanical activities between kinetochore-associated proteins and microtubules. Defects in mechanical activities at kinetochores activate the resident checkpoint proteins to initiate a signal that is amplified throughout the cell that ultimately prevents the activation of the proteolytic process that is required for sister chromatid separation and the onset of anaphase.
Kinetochores of unaligned chromosomes differ from those of aligned chromosomes in two ways. Kinetochores of aligned chromosomes are saturated with between 20 to 30 microtubules. In addition, poleward directed forces exerted at each sister kinetochore generates tension between them. Unaligned kinetochores on the other hand, are not saturated with microtubules and are not under tension. The mitotic checkpoint detects the presence of unattached kinetochores rather than monitoring for the presence of attached kinetochores. Consequently, unattached kinetochores emit an inhibitory signal that inhibits the biochemical events that are required to initiate the onset of anaphase. The mechanism by which this inhibitory signal is generated at unattached kinetochores has not precisely been determined but the signal is generated as a result of the lack of microtubule occupancy and kinetochore tension.
A single unattached kinetochore is capable of preventing cells from exiting mitosis. The mitotic checkpoint provides a way for a localized defect to affect the global biochemical status of the cell. In principle, the signal that is generated at an unattached kinetochore diffuses throughout the cell to affect its target. There are currently two models for how this is achieved. One model is based on the observation that the Mad2 checkpoint protein binds and is rapidly released from unattached kinetochores. The kinetochore is believed to act as a catalyst that converts Mad2 into an inhibitory state that diffuses throughout the cell upon its release from the kinetochore. A second model proposes that the signal is amplified by a kinase cascade much like a conventional signal transduction pathway. This kinase cascade is believed to be comprised of the checkpoint kinases, hBUBR1, hBUB1, hMPS1.
PMID: 12360190, 14593737

Part of: Cell Cycle Checkpoints
Contains the pathways:
- Amplification of signal from the kinetochores (followed by: Inhibition of the proteolytic activity of APC/C required for the onset of anaphase by mitotic spindle checkpoint components)
- Inhibition of the proteolytic activity of APC/C required for the onset of anaphase by mitotic spindle checkpoint components

Members (sub-pathways included) (111): AHCTF1, ANAPC1, ANAPC10, ANAPC11, ANAPC15, ANAPC16, ANAPC2, ANAPC4, ANAPC5, ANAPC7, AURKB, B9D2, BIRC5, BUB1, BUB1B, BUB3, CDC16, CDC20, CDC23, CDC26, CDC27, CDCA8, CENPA, CENPC, CENPE, CENPF, CENPH, CENPI, CENPK, CENPL, CENPM, CENPN, CENPO, CENPP, CENPQ, CENPS, CENPT, CENPU, CKAP5, CLASP1, CLASP2, CLIP1, DSN1, DYNC1H1, DYNC1I1, DYNC1I2, DYNC1LI1, DYNC1LI2, DYNLL1, DYNLL2, ERCC6L, INCENP, ITGB3BP, KIF18A, KIF2A, KIF2B, KIF2C, KNL1, KNTC1, MAD1L1, MAD2L1, MAPRE1, MIS12, NDC80, NDE1, NDEL1, NSL1, NUDC, NUF2, NUP107, NUP133, NUP160, NUP37, NUP43, NUP85, NUP98, PAFAH1B1, PLK1, PMF1, PPP1CC, PPP2CA, PPP2CB, PPP2R1A, PPP2R1B, PPP2R5A, PPP2R5B, PPP2R5C, PPP2R5D, PPP2R5E, RANBP2, RANGAP1, RCC2, RPS27, SEC13, SEH1L, SGO1, SGO2, SKA1, SKA2, SPC24, SPC25, SPDL1, TAOK1, UBE2C, UBE2D1, UBE2E1, UBE2S, XPO1, ZW10, ZWILCH, ZWINT